Compound: 1,2,3,4-Tetrahydro-4-oxo-1-naphthoic acid
KEGG compound C15102

## Properties
  Formula: C11H10O3
  Exact mass: 190.063
  Mol weight: 190.1953

## Cross-references
  PubChem: 17396099
  ChEBI: 79621
  NIKKAJI: J2.792.839K
